Reaction: 2,5-diamino-6-hydroxy-4-(5-phosphoribosylamino)-pyrimidine (MNXM1103734) + NADPH (MNXM738702) = NADP(+) (MNXM5) + 2 5 diamino 6 ribitylamino 4 3H pyrimidinone 5 phosphate (MNXM90774)
Not balanced or not checked.
Compounds:
- 2,5-diamino-6-hydroxy-4-(5-phosphoribosylamino)-pyrimidine (MNXM1103734; chebi:58614), C9H14N5O8P, charge -2, SMILES NC1=NC(O)=C(N)C(N[C@@H]2O[C@H](COP(=O)([O-])[O-])[C@@H](O)[C@H]2O)=N1
- NADPH (MNXM738702; chebi:57783), C21H26N7O17P3, charge -4, SMILES NC(=O)C1=CN([C@@H]2O[C@H](COP(=O)([O-])OP(=O)([O-])OC[C@H]3O[C@@H](N4C=NC5=C4N=CN=C5N)[C@H](OP(=O)([O-])[O-])[C@@H]3O)[C@@H](O)[C@H]2O)C=CC1
- NADP(+) (MNXM5; chebi:58349), C21H25N7O17P3, charge -3, SMILES NC(=O)C1=CC=C[N+]([C@@H]2O[C@H](COP(=O)([O-])OP(=O)([O-])OC[C@H]3O[C@@H](N4C=NC5=C4N=CN=C5N)[C@H](OP(=O)([O-])[O-])[C@@H]3O)[C@@H](O)[C@H]2O)=C1
- 2 5 diamino 6 ribitylamino 4 3H pyrimidinone 5 phosphate (MNXM90774; biggM:25dthpp)

The same reaction in each source database:
- BiGG: Nicotinamide adenine dinucleotide phosphate + 2 5 diamino 6 ribitylamino 4 3H  pyrimidinone 5  phosphate C9H16N5O8P = H+ + Nicotinamide adenine dinucleotide phosphate - reduced + 2 5 Diamino 6 hydroxy 4  5  phosphoribosylamino  pyrimidine C9H14N5O8P

Names: 2 5 diamino 6 ribosylamino 4 3H pyrimidinone 5 phosphate reductase nadph

Source identifiers: BiGG DROPPRy
MetaNetX MNXR97786
